cyclo(L-arginyl-(Z)-dehydro-3,4-dihydroxytyrosyl) + O-acetyl-L-homoserine = cyclo(L-arginyl-(Z)-dehydro-4-O-homoseryl-tyrosyl) + acetate + H(+)
Rhea reaction RHEA:80251

Left side:
- cyclo(L-arginyl-(Z)-dehydro-3,4-dihydroxytyrosyl): CHEBI:231272; formula C15H20N5O4, charge 1; SMILES NC(=[NH2+])NCCC[C@@H]1NC(=O)/C(=C/c2ccc(O)c(O)c2)NC1=O
- O-acetyl-L-homoserine [O-acetyl-L-homoserine zwitterion]: CHEBI:57716; formula C6H11NO4, charge 0; SMILES CC(=O)OCC[C@H]([NH3+])C(=O)[O-]
Right side:
- cyclo(L-arginyl-(Z)-dehydro-4-O-homoseryl-tyrosyl): CHEBI:231316; formula C19H27N6O6, charge 1; SMILES NC(=[NH2+])NCCC[C@@H]1NC(=O)/C(=C/c2ccc(O)c(OCC[C@H]([NH3+])C(=O)[O-])c2)NC1=O
- acetate: CHEBI:30089; formula C2H3O2, charge -1; SMILES CC(=O)[O-]
- H(+) [hydron]: CHEBI:15378; formula H, charge 1; SMILES [H+]
Reaction SMILES (left to right): NC(=[NH2+])NCCC[C@@H]1NC(=O)/C(=C/C2=CC=C(O)C(O)=C2)NC1=O.CC(=O)OCC[C@H]([NH3+])C(=O)[O-]>>NC(=[NH2+])NCCC[C@@H]1NC(=O)/C(=C/C2=CC=C(O)C(OCC[C@H]([NH3+])C(=O)[O-])=C2)NC1=O.CC(=O)[O-].[H+]
Status: approved, chemically balanced.

Enzymes curated in Swiss-Prot (1 proteins, 1 organisms):
- Aspergillus thermomutatus (Neosartorya pseudofischeri): ankD, Cystathionine gamma-synthase-like protein ankD (A0A397HQN2; physiological direction left-to-right; experimental; PMID:36702957)

Literature: PMID:36702957
